Drosha (small) (Drosha miRNA processing complex,)
Signalling relations curated in SPIKE. Organism: Homo sapiens.

- Complex with members: DGCR8, DROSHA
- Upstream: SMAD2 activates (+) Drosha (small) by physical interaction, acting on DGCR8 [Wang 2011, PMID 21102523]
- Upstream: SMAD3 activates (+) Drosha (small) by physical interaction, acting on DGCR8 [Wang 2011, PMID 21102523]
- Downstream: Drosha (small) activates (+) mir181. microRNA maturation [Wang 2011, PMID 21102523]
- Downstream: Drosha (small) activates (+) MIR21. microRNA maturation [Davis 2008, PMID 18548003]